LIMK2: pathway-derived functional interactions
Reactome functional interaction network. Organism: Homo sapiens.

LIMK2 acts on [activation] CFL1.
LIMK2 is acted on by [activation] CDC42, ROCK1, ROCK2.
LIMK2 is acted on by [expression control] PAX5.